Operon: Xylose Transport (SMP0002228, PW002296)

Organism: Escherichia coli
Category: Protein Pathway / Transport/Degradation; Gene Regulatory; Cellular Response

Description:
The xylFGHR operon in E. coli contains four genes involved in the transport of xylose into the cell, and the regulation of the operon. This operon is both positively and negatively regulated. It is negatively regulated by the DNA-binding protein Fis, which binds to the promoter region and represses transcription of the operon. The operon can also be activated by the cAMP-activated global transcriptional regulator CRP, which is itself activated by the binding of cAMP. cAMP generally has a higher cellular concentration when glucose is not being used as the primary energy source of the cell, and in such conditions, alternative sources of carbon such as xylose would be needed. When this complex binds to the promoter region, it activates transcription of the operon, leading to increased levels of xylose transport into the cell. The operon can also be activated by the xylose operon regulatory protein, which is activated by the binding of D-xylose. This also binds to and activates transcription of the operon. The first gene in the operon, xylF, encodes a D-xylose-binding periplasmic protein, which exists in the periplasm of the cell and binds to D-xylose. It is a part of the xylose transport system, along with the proteins encoded by xylG and xylH that are responsible for moving xylose against the concentration gradient into the cell. The second gene, xylG, encodes the xylose import ATP-binding protein XylG, which is responsible for providing the energy necessary for the transport of xylose across the membrane and concentration gradient. The third gene, xylH, encodes the xylose transport system permease protein xylH, which is likely responsible for moving xylose molecules across the cell's inner membrane. The final gene in the operon, xylR, encodes the xylose operon regulatory protein, which regulates this operon, as well as tye xylAB operon, which is involved with the breakdown of xylose.

Reactions and transport:
1. CRP-cAMP DNA-binding transcriptional dual regulator (crp) => CRP-cAMP DNA-binding transcriptional dual regulator (crp) (the change is not specified)
2. RNA polymerase sigma 70 (rpoC, rpoB, rpoA, rpoD) => RNA polymerase sigma 70 (rpoC, rpoB, rpoA, rpoD) (the change is not specified)
3. RNA polymerase sigma 70 (rpoC, rpoB, rpoA, rpoD) => Promoter + RNA polymerase sigma 70 (rpoC, rpoB, rpoA, rpoD)

Proteins:
DNA-directed RNA polymerase subunit beta (rpoB, P0A8V2); DNA-directed RNA polymerase subunit beta' (rpoC, P0A8T7); cAMP-activated global transcriptional regulator CRP (crp, P0ACJ8); RNA polymerase, sigma 70 (sigma D) factor (rpoD, P00579); DNA-directed RNA polymerase subunit alpha (rpoA, P0A7Z4)

References:
PMID 21292161, PMID 17768236, PMID 11750821, PMID 9371449, PMID 8581399, PMID 7860604, PMID 8041620, PMID 9278503, PMID 16738553, PMID 2835774, PMID 2837762, PMID 1459953, PMID 6280141, PMID 6280140